Possible Homo sapiens genes, matched automatically to the figure's text: ATM, MRE11, MLH1, MSH2, MSH6, PMS1, PCNA, BRIP1, BRCA1, RFC1, BRCA2, PALB2, RARA, EXO1, XRCC2
Possible Mus musculus genes, matched automatically to the figure's text: Atm, Mlh1, Msh2, Msh6, Pms1, Pcna, Brip1, Brca1, Rfc1, Brca2, Palb2, Rara, Exo1, Xrcc2

Caption: DNA repair pathways with mutated genes highlighted. Left panel: DNA mismatch repair pathway recognizes and removes incorrect DNA base pairs generated during replication. Right panel: homologous recombination proteins recognize and repair DNA double‐strand breaks. Key proteins in each pathway are shown and the percent of cases that carried mutations in these genes are listed (see Table for details).
Paper: Exploiting DNA repair defects in colorectal cancer. Nicole M. Reilly, et al. Mol Oncol. 2019 Apr;13(4):681-700. PMC6441925, F1
Pathway figure: DNA repair pathways with mutated genes highlighted
